Pathway figure: JAK2-STAT5B pathway and osteoblast differentiation
Paper: JAK2-STAT5B pathway and osteoblast differentiation. Pramod Darvin, et al. JAKSTAT. 2013 Oct 1;2(4):e24931. PMC3894232, F3
Possible Homo sapiens genes, matched automatically to the figure's text: GHR, JAK2, RUNX2
Possible Mus musculus genes, matched automatically to the figure's text: Gh, Ghr, Jak2, Runx2

Caption: Figure 3. Regulation of Runx-2 activity by combined effect of STAT5B and Smad complexes. Induction of STAT5B from GH signaling leads to the formation of STAT5B/Runx-2 complex. Similarly, the Smad complexes induced by the action of BMP will bind with the Runx-2 and form Smad/STAT5B/Runx-2 complex and induce the transcription of genes responsible for osteoblast differentiation.
